arsenate detoxification I (MetaCyc pathway; reactions matched in BKMS-react)

1. ATP + H2O + arsenate/in = ADP + phosphate + arsenate/out
   enzyme: ABC-type phosphate transporter (EC 7.3.2.1) [Escherichia coli K-12 pstB; Bacillus subtilis subsp. subtilis str. 168 pstB1, pstB2]; arsenite-transporting ATPase (EC 7.3.2.7)
   note: natural substrates
   ids: MetaCyc RXN-22326; BRENDA BS141424
2. arsenate + glutathione + reduced glutaredoxin + H+ = arsenous acid + [glutaredoxin]-glutathione disulfide + H2O
   enzyme: arsenate reductase (glutathione/glutaredoxin) (EC 1.20.4.1) [Escherichia coli K-12 yfjU, arsC; Arabidopsis thaliana CDC25, HAC1]
   note: natural substrates, generic
   ids: MetaCyc RXN-982
3. arsenous acid + glutathione = arsenic triglutathione + H2O
   enzyme: no enzyme assigned
   note: |FRAME: GLUTATHIONE Glutathione| (GSH) is the major thiol in mammalian cells, present at millimolar concentrations. It reacts readily with As(III) to form the triglutathione complex inside cells |CITS: [7841340]|. Some microorganisms use thiols other than GSH as their major intracellular reductant and may form different As—thiol conjugates |CITS: [25325836]|.  The |FRAME: CPD-22658| complex is unstable in vitro, and dithiols (such as cysteine groups of |FRAME: EC-2.1.1.137|) can readily abstract As(III) from it |CITS: [25325836]|.; natural substrates
   ids: MetaCyc RXN-21019
4. arsenic triglutathione + [ArsD arsenite metallochaperone] = arsenite-[ArsD arsenite metallochaperone] complex + glutathione
   enzyme: no enzyme assigned
   note: natural substrates
   ids: MetaCyc RXN-22365
5. ATP + arsenite-[ArsD arsenite metallochaperone] complex + H2O = ADP + phosphate + arsenous acid + [ArsD arsenite metallochaperone] + H+
   enzyme: arsenite-transporting ATPase (EC 7.3.2.7)
   note: natural substrates
   ids: MetaCyc RXN-22366
6. arsenate + H+ = H+ + arsenate
   enzyme: no enzyme assigned
   note: natural substrates
   ids: MetaCyc TRANS-RXN0-550
Gene names in square brackets are Swiss-Prot proteins with that EC number.